Formation of H3K14ub by rbx1 component of the CLRC complex promotes formation of H3K9me3 by clr4 (S.pombe).
Organism: Schizosaccharomyces pombe
Type: Gene Ontology causal activity model
Gene products: clr4, rbx1, swi6

Activities in causal order:
1. histone H3K14 ubiquitin ligase activity, enabled by rbx1 (part of CLRC complex) [PMID 31468675]
   occurs in: pericentric heterochromatin [PMID 24449894]
   part of: pericentric heterochromatin formation [PMID 31468675]
   provides input for step 2 (clr4 histone H3K9 methyltransferase activity) [PMID 31468675]

2. histone H3K9 methyltransferase activity, enabled by clr4 (part of CLRC complex) [PMID 10949293]
   occurs in: pericentric heterochromatin [PMID 18345014]
   part of: pericentric heterochromatin formation [PMID 11283354, PMID 19136623]
   provides input for step 3 (swi6 histone H3K9me2/3 reader activity) [PMID 10949293]

3. histone H3K9me2/3 reader activity, enabled by swi6 [PMID 11242054]
   occurs in: pericentric heterochromatin [PMID 10766735]
   part of: heterochromatin formation [PMID 11780129]